Molecular networks enriched by miRNAs differentially expressed in H1299/mutant p53R273H cells
Genome-Wide Small RNA Sequencing Identifies MicroRNAs Deregulated in Non-Small Cell Lung Carcinoma Harboring Gain-of-Function Mutant p53. Arindam Datta, et al. Genes (Basel). 2019 Nov;10(11):852. PMC6895929, F2

Molecular networks enriched by miRNAs differentially expressed in H1299/mutant p53R273H cells. Ingenuity Pathway Analysis (IPA) generated top three significantly enriched regulatory networks of mutant p53R273H regulated miRNAs. The networks illustrate direct or indirect interactions between altered miRNAs and their target genes. Only the highlighted (green/red) miRNAs were present in our dataset. Green and red represent down-regulated and up-regulated miRNAs, respectively.

Possible Homo sapiens genes, matched automatically to the figure's text: MIR625, MAD2L1, NTRK3, ACP2, TP53, MIR296, LAMB3, BAMBI, RHOG, VCAN, EPHB6, SUFU, RPS15, SGCA, MIOS, MIR324, ANAPC16, SYTL4, MIR657, MAFA, NAPG, SLC38A1, TRPS1, GALNT7
